Reaction: 7 CO2 (MNXM13) + Octadecatetraenoyl-ACP (n-C18:4ACP) (MNXM588431) + 12 NADP(+) (MNXM5) + 7 ACP (MNXM740696) + 8 H2O (WATER) = acetoacetyl-[acp] (MNXM727386) + 7 Malonyl-acyl-carrierprotein- (MNXM731940) + 12 NADPH (MNXM738702)
Not balanced or not checked.
Compounds:
- CO2 (MNXM13; chebi:16526), CO2, charge 0, SMILES O=C=O
- Octadecatetraenoyl-ACP (n-C18:4ACP) (MNXM588431; seedM:cpd29720)
- NADP(+) (MNXM5; chebi:58349), C21H25N7O17P3, charge -3, SMILES NC(=O)C1=CC=C[N+]([C@@H]2O[C@H](COP(=O)([O-])OP(=O)([O-])OC[C@H]3O[C@@H](N4C=NC5=C4N=CN=C5N)[C@H](OP(=O)([O-])[O-])[C@@H]3O)[C@@H](O)[C@H]2O)=C1
- ACP (MNXM740696; seedM:cpd11493)
- H2O (WATER; mnx:WATER), H2O, charge 0, SMILES [H]O[H]
- acetoacetyl-[acp] (MNXM727386; chebi:2393), C4H5O2S*, charge 0, SMILES [*]SC(=O)CC(C)=O
- Malonyl-acyl-carrierprotein- (MNXM731940; seedM:cpd11492)
- NADPH (MNXM738702; chebi:57783), C21H26N7O17P3, charge -4, SMILES NC(=O)C1=CN([C@@H]2O[C@H](COP(=O)([O-])OP(=O)([O-])OC[C@H]3O[C@@H](N4C=NC5=C4N=CN=C5N)[C@H](OP(=O)([O-])[O-])[C@@H]3O)[C@@H](O)[C@H]2O)C=CC1

The same reaction in each source database:
- ModelSEED: 12 NADPH + 19 H+ + Acetoacetyl-ACP + 7 Malonyl-acyl-carrierprotein- = 8 H2O + 12 NADP + 7 CO2 + 7 ACP + Octadecatetraenoyl-ACP (n-C18:4ACP)

Names: Fatty acid biosynthesis (n-C18:4); C184SN

Source identifiers: ModelSEED rxn30459
MetaNetX MNXR179217
